Disease: Autoinflammation and PLCG2-associated antibody deficiency and immune dysregulation
KEGG disease H01743
Category: Immune system disease

Autoinflammation and PLCG2-associated antibody deficiency and immune dysregulation (APLAID) is a rare autosomal dominant autoinflammatory disease characterized by early-onset recurrent erythematous plaques and vesiculopustular skin lesions associated with arthralgia, corneal erosions, and interstitial pneumonia. APLAID is an allelic disorder of PLCG2-associated antibody deficiency and immune dysregulation (PLAID) with some overlapping features. A recent study demonstrated that a family with an autoinflammatory disease was found to have point mutations in the same CSH2 domain of PLCG2. The patients identified with APLAID developed recurrent sinopulmonary infections presumably due to a lack of class-switched memory B cells on lymphocyte immunophenotyping. The patients were partially responsive to anakinra and to high-dose corticosteroids.

[Genes]
  PLCG2 (phospholipase C gamma 2)

[Pathways]
  B cell receptor signaling pathway (hsa04662)

[Networks]
  TCR/BCR signaling (nt06537)

[Classification]
  Human diseases in ICD-11 classification > 04 Diseases of the immune system > Autoinflammatory disorders > 4A60  Monogenic autoinflammatory syndromes
  Pathway-based classification of diseases > Immune system > nt06537  TCR/BCR signaling

[Cross-references]
  ICD-11: 4A60.Y
  OMIM: 614878

[References]
  Almeida de Jesus A and Goldbach-Mansky R. Monogenic autoinflammatory diseases: concept and clinical manifestations. Clin Immunol 147:155-74 (2013) doi:10.1016/j.clim.2013.03.016
  Milner JD. PLAID: a Syndrome of Complex Patterns of Disease and Unique Phenotypes. J Clin Immunol 35:527-30 (2015) doi:10.1007/s10875-015-0177-x
  Milner JD and Holland SM. The cup runneth over: lessons from the ever-expanding pool of primary immunodeficiency diseases. Nat Rev Immunol 13:635-48 (2013) doi:10.1038/nri3493
  Zhou Q et al. A hypermorphic missense mutation in PLCG2, encoding phospholipase Cgamma2, causes a dominantly inherited autoinflammatory disease with immunodeficiency. Am J Hum Genet 91:713-20 (2012) doi:10.1016/j.ajhg.2012.08.006
